Reaction: H2O + Sphingomyelin <-> Choline phosphate + N-Acylsphingosine (SABIO-RK)
Pathways: Metabolic pathways; Sphingolipid metabolism
KEGG Reaction: R02541
MetaNetX Reaction: MNXR147688
Rhea Reaction: 19253
MetaCyc Reaction: SPHINGOMYELIN-PHOSPHODIESTERASE-RXN

Bacillus cereus: sphingomyelin phosphodiesterase (EC 3.1.4.12), sph (P09599), sph (P11889), cerB (P33377). Source: Chromogenic assay for the activity of sphingomyelinase from Bacillus cereus and its application to the enzymatic hydrolysis of lysophospholipids (PMID 15516713).
  - H2O + Sphingomyelin => Choline phosphate + N-Acylsphingosine; rate law Michaelis-Menten; pH 7.5, 37 °C; kcat/Km(Sphingomyelin) 3.05e-05 ± 4.083e-06 M^-1 s^-1, concentration(unknown compound) 4e-07 to 2.33e-06 mg/ml, Km(Sphingomyelin) 6.45e-05 ± 8.4e-06 M, kcat 0.001967 ± 5e-05 s^-1, concentration(Sphingomyelin) 0.001 M
Mycobacterium tuberculosis: sphingomyelin phosphodiesterase (EC 3.1.4.12).
  - H2O + Sphingomyelin => N-Acylsphingosine + Choline phosphate; recombinant; pH 7.4, 37 °C; specific enz. activity 0.02467 katal g^-1, Km(Sphingomyelin) 0.000671 M, kcat 1800 s^-1, concentration(unknown compound) 1.46e-11 M, concentration(Sphingomyelin) 0.056 to 0.9 M
Rattus norvegicus: sphingomyelin phosphodiesterase (EC 3.1.4.12). Source: The subcellular localization of neutral sphingomyelinase in rat liver (PMID 37279).
  - H2O + Sphingomyelin => N-Acylsphingosine + Choline phosphate; tissue liver; rate law Michaelis-Menten; pH 7.2, 37 °C; Vmax 2.222e-09 to 4.167e-09 mol s^-1 g^-1, concentration(Sphingomyelin) 0 to 0.0004 M, Km(Sphingomyelin) 6.2e-05 M, concentration(unknown compound) 1 mg/ml
Rattus norvegicus: sphingomyelin phosphodiesterase (EC 3.1.4.12), Smpd1 (Q5XIA6). Source: The subcellular localization of neutral sphingomyelinase in rat liver (PMID 37279).
  - H2O + Sphingomyelin => Choline phosphate + N-Acylsphingosine; tissue liver; rate law Michaelis-Menten; pH 4.8, 37 °C; Km(Sphingomyelin) 0.00012 M, concentration(Sphingomyelin) 0 to 0.001 M, concentration(unknown compound) 0.06 mg/ml, Vmax 1.361e-06 mol s^-1 g^-1
Rattus norvegicus: sphingomyelin phosphodiesterase (EC 3.1.4.12), Smpd2 (Q9ET64), Smpd3 (O35049). Source: The subcellular localization of neutral sphingomyelinase in rat liver (PMID 37279).
  - Sphingomyelin + H2O => Choline phosphate + N-Acylsphingosine; tissue liver; rate law Michaelis-Menten; pH 7.1, 37 °C; Km(Sphingomyelin) 0.00012 M, concentration(Sphingomyelin) 0 to 0.0005 M, concentration(unknown compound) 0.2 mg/ml, Vmax 2.25e-08 mol s^-1 g^-1
  - H2O + Sphingomyelin => N-Acylsphingosine + Choline phosphate; tissue liver; rate law Michaelis-Menten; pH 7.1, 37 °C; concentration(Sphingomyelin) 0.0005 to 0.002 M, Vmax 6.528e-08 mol s^-1 g^-1, Km(Sphingomyelin) 0.0013 M, concentration(unknown compound) 0.2 mg/ml